Pathway: pyridoxal 5'-phosphate biosynthesis
Organism: Methanococcoides burtonii (strain DSM 6242 / NBRC 107633 / OCM 468 / ACE-M)

Class: Cofactor biosynthesis

Member: Pyridoxal 5'-phosphate synthase subunit PdxT, gene pdxT (Mbur_0422), UniProt Q12YR6, EC 4.3.3.6, 3.5.1.2
  aldehydo-D-ribose 5-phosphate + D-glyceraldehyde 3-phosphate + L-glutamine = pyridoxal 5'-phosphate + L-glutamate + phosphate + 3 H2O + H(+) [RHEA:31507]
  L-glutamine + H2O = L-glutamate + NH4(+) [RHEA:15889]
  Evidence for the pathway: by sequence model
